A human gene variant entry

Variations
mutations; OmimVar: 605634

Networks
N-Glycan biosynthesis (nt06015)

Diseases
Congenital disorders of glycosylation type II (H00119)

This variant is SLC35A1 mutation.
KEGG variant 10559v1, Homo sapiens
Type: Loss of function
Gene: SLC35A1  solute carrier family 35 member A1

References
Martinez-Duncker I et al. Genetic complementation reveals a novel human congenital disorder of glycosylation of type II, due to inactivation of the Golgi CMP-sialic acid transporter. Blood 105:2671-6 (2005) doi:10.1182/blood-2004-09-3509
